UDP-3-O-[(3R)-3-hydroxyhexanoyl]-N-acetyl-alpha-D-glucosamine (cpd46188) in ModelSEED biochemistry

formula C33H55N3O19P2, charge -2, mass 859.754; SMILES CCCCCCCCCCCCC[C@@H](O)CC(=O)O[C@H]1[C@H](O)[C@@H](CO)O[C@H](OP(=O)([O-])OP(=O)([O-])OC[C@H]2O[C@@H](n3ccc(=O)[nH]c3=O)[C@H](O)[C@@H]2O)[C@@H]1NC(C)=O; InChIKey SAIVNKVKFLJFKB-FVPKQKIBSA-L

MetaCyc CPD-24237

Formed in:
- UDP-N-acetylglucosamine + H+ + a (3R)-3-hydroxyhexadecanoyl-[acp] <=> ACP + UDP-3-O-[(3R)-3-hydroxyhexanoyl]-N-acetyl-alpha-D-glucosamine (rxn57612)
Consumed in:
- H2O + UDP-3-O-[(3R)-3-hydroxyhexanoyl]-N-acetyl-alpha-D-glucosamine <=> Acetate + UDP-3-O-[(3R)-3-hydroxy-hexadecanoyl]-alpha-D-glucosamine (rxn57332)